Candidate Homo sapiens genes, from OCR of the figure and alias matching: MAP3K1, RELA, MAPT, NGF, ATF4, BRAF, EGF, EGFR, ELK1, GRB2, NRAS, RAF1, SRF, ELK4, MOS, MYC, NF1, GNA12, RASA2, RASA1, CHP2, FOS, AR, MAP4K3, MECOM, MAP4K4, JUN, CDC42, ATF2, CASP3, TP53, TNF, TRAF2, FASLG, FAS, DDIT3, DAXX, MAX, TAB1, MEF2C, CD14, TAB2, TRAF6, HSPB1, PPM1B, ECSIT, NLK

Caption: An example of a KEGG pathway containing genes involved in multiple processes. The "MAPK signaling pathway" (hsa04010) is shown. Two functionally coherent subsets are highlighted. The genes summarized by GO:0023014 (Signal transduction by phosphorylation) are in green; the genes summarized by GO:0006915 (Apoptotic process) are in blue. Genes involved in both biological processes are in yellow.
Paper: Conceptualization of molecular findings by mining gene annotations. Vicky Chen, et al. BMC Proc. 2013;7(Suppl 7):S2-S2. PMC4042834, F4
Pathway figure: An example of a KEGG pathway containing genes involved in multiple processes
